MNXR158550: Carnitine O-Palmitoyltransferase

Reaction: 10Z-heptadecenoyl-CoA + (R)-carnitine = CoA + Heptadecenoylcarnitine(7)
Mass and charge balanced.

The same reaction in each source database:
- BiGG HMR_2648 (Carnitine O-Palmitoyltransferase): Coenzyme A + Heptadecenoylcarnitine(7) = L-Carnitine + 10Z-Heptadecenoyl Coenzyme A
- BiGG HMR_2650 (Carnitine O-Acetyltransferase): Coenzyme A + Heptadecenoylcarnitine(7) = L-Carnitine + 10Z-Heptadecenoyl Coenzyme A
